Reaction: N-Hydroxy-L-aspartate + NADPH + H+ + Oxygen <=> N,N-Dihydroxy-L-aspartate + NADP+ + H2O
KEGG reaction R12909

Equation
N-Hydroxy-L-aspartate + NADPH + H+ + Oxygen <=> N,N-Dihydroxy-L-aspartate + NADP+ + H2O

Compounds
H2O (C00001, H2O)
NADPH (C00005, C21H30N7O17P3)
NADP+ (C00006, C21H29N7O17P3)
Oxygen (C00007, O2)
H+ (C00080, H)
N,N-Dihydroxy-L-aspartate (C22333, C4H7NO6)
N-Hydroxy-L-aspartate (C22380, C4H7NO5)

Enzymes
L-aspartate N-monooxygenase (nitrosuccinate-forming) (EC 1.14.13.248)

Comment
the second step of four-step reaction (see R12907, R12908+R12909+R12910+R12911)

Cross-references
RHEA: 69027
